MetaCyc pathway class: Fluorene Degradation

ModelSEED biochemistry holds 14 reactions in this class.

Broader classes: Aromatic Compound Degradation; Degradation/Utilization/Assimilation

Pathways whose reactions all fall in this class (2):
- fluorene degradation I (12 reactions)
- fluorene degradation II (3 reactions)